# Velarivirus RNA-directed RNA polymerase
KEGG ortholog K26637
Symbol: RdRp

Functional classification:
- KEGG Orthology (KO) > Not Included in Pathway or Brite > Unclassified: genetic information processing > Viral proteins
